Pathway figure: Vascular endothelial growth factor B in nonalcoholic fatty liver disease and its potential value
Paper: Role of vascular endothelial growth factor B in nonalcoholic fatty liver disease and its potential value. Yu-Qi Li, et al. World J Hepatol. 2023 Jun 27;15(6):786-796. PMC10308292, F3
Candidate Homo sapiens genes, from OCR of the figure and alias matching: NRP1

Caption: Vascular endothelial growth factor B regulates lipid metabolism in the “first hit” of nonalcoholic fatty liver disease via the activated protein kinase signaling pathway. Vascular endothelial growth factor B (VEGFB) performs its biological function by combining with VEGFR1. Once it enters the cell, it activates Calmodulin-dependent protein kinase β (CaMKKβ), which is induced by an increase in intracellular Ca2+ content. VEGFB activates the CaMKKβ-mediated activated protein kinase (AMPK)/A carboxylase (ACC)/carnitine palmitate transferase (CPT1) signaling pathway and related genes, such as CPT1 and long-chain acyl coenzyme A dehydrogenase, which regulate FFA oxidation in mitochondria. VEGFB activates AMPK/SREBP1/SCD1 and related genes, such as ACC1 and FAS, to inhibit lipid synthesis in the endoplasmic reticulum. CaMKKβ: Calmodulin-dependent protein kinase β; AMPK: Adenosine 5’-monophosphate (AMP)-activated protein kinase; ACC: A carboxylase; CPT1: Carnitine palmitate transferase-1; FFA: Free fatty acid; NRP1/2: Neuropilin 1/2; SCD1: Stearoyl-CoA desaturase-1; SREBP1: Sterol-regulatory element-binding protein-1; VEGFB: Vascular endothelial growth factor B; VEGF: Vascular endothelial growth factor; VEGFB: Vascular endothelial growth factor B; FAS: fatty acid synthase; ACO: Acyl Coenzyme A Oxidase; HSL: hormone-sensitive lipase; LCAD: long-chain acyl-CoA dehydrogenase; PPARα: proliferator-activated receptor-α; PGC-1α: peroxidase proliferator activator receptor γ coactivator 1α.
